Left side:
- mogroside IIIX [mogroside IIIA]: CHEBI:229952; formula C48H82O19, charge 0; SMILES C[C@H](CC[C@@H](O[C@@H]1O[C@H](CO[C@@H]2O[C@H](CO)[C@@H](O)[C@H](O)[C@H]2O)[C@@H](O)[C@H](O)[C@H]1O)C(C)(C)O)[C@H]1CC[C@@]2(C)[C@@H]3CC=C4[C@@H](CC[C@H](O[C@@H]5O[C@H](CO)[C@@H](O)[C@H](O)[C@H]5O)C4(C)C)[C@]3(C)[C@H](O)C[C@]12C
- UDP-alpha-D-glucose [UDP-α-D-glucose(2−)]: CHEBI:58885; formula C15H22N2O17P2, charge -2; SMILES O=c1ccn([C@@H]2O[C@H](COP(=O)([O-])OP(=O)([O-])O[C@H]3O[C@H](CO)[C@@H](O)[C@H](O)[C@H]3O)[C@@H](O)[C@H]2O)c(=O)[nH]1
Right side:
- siamenoside I: CHEBI:228908; formula C54H92O24, charge 0; SMILES C[C@H](CC[C@@H](O[C@@H]1O[C@H](CO[C@@H]2O[C@H](CO)[C@@H](O)[C@H](O)[C@H]2O)[C@@H](O)[C@H](O)[C@H]1O[C@@H]1O[C@H](CO)[C@@H](O)[C@H](O)[C@H]1O)C(C)(C)O)[C@H]1CC[C@@]2(C)[C@@H]3CC=C4[C@@H](CC[C@H](O[C@@H]5O[C@H](CO)[C@@H](O)[C@H](O)[C@H]5O)C4(C)C)[C@]3(C)[C@H](O)C[C@]12C
- UDP [UDP(3−)]: CHEBI:58223; formula C9H11N2O12P2, charge -3; SMILES O=c1ccn([C@@H]2O[C@H](COP(=O)([O-])OP(=O)([O-])[O-])[C@@H](O)[C@H]2O)c(=O)[nH]1
- H(+) [hydron]: CHEBI:15378; formula H, charge 1; SMILES [H+]
Reaction SMILES (left to right): [H][C@@]12CC=C3C(C)(C)[C@@H](O[C@@H]4O[C@H](CO)[C@@H](O)[C@H](O)[C@H]4O)CC[C@@]3([H])[C@]1(C)[C@H](O)C[C@@]1(C)[C@@]2(C)CC[C@]1([H])[C@H](C)CC[C@@H](O[C@@H]1O[C@H](CO[C@@H]2O[C@H](CO)[C@@H](O)[C@H](O)[C@H]2O)[C@@H](O)[C@H](O)[C@H]1O)C(C)(C)O.O=C1C=CN([C@@H]2O[C@H](COP(=O)([O-])OP(=O)([O-])O[C@H]3O[C@H](CO)[C@@H](O)[C@H](O)[C@H]3O)[C@@H](O)[C@H]2O)C(=O)N1>>[H][C@@]12CC=C3C(C)(C)[C@@H](O[C@@H]4O[C@H](CO)[C@@H](O)[C@H](O)[C@H]4O)CC[C@@]3([H])[C@]1(C)[C@H](O)C[C@@]1(C)[C@@]2(C)CC[C@]1([H])[C@H](C)CC[C@@H](O[C@@H]1O[C@H](CO[C@@H]2O[C@H](CO)[C@@H](O)[C@H](O)[C@H]2O)[C@@H](O)[C@H](O)[C@H]1O[C@@H]1O[C@H](CO)[C@@H](O)[C@H](O)[C@H]1O)C(C)(C)O.O=C1C=CN([C@@H]2O[C@H](COP(=O)([O-])OP(=O)([O-])[O-])[C@@H](O)[C@H]2O)C(=O)N1.[H+]
Status: approved, chemically balanced.

Enzymes curated in Swiss-Prot (1 proteins, 1 organisms):
- Siraitia grosvenorii (Monk's fruit) (Momordica grosvenorii): UGT94-289-3, Mogroside IIIx synthase (P0DO67; physiological direction left-to-right; experimental; PMID:27821754, PMID:37375251)

Literature: PMID:27821754

These participants make up RHEA:81931: mogroside IIIX + UDP-alpha-D-glucose = siamenoside I + UDP + H(+)
